# Vanadium pentoxide
KEGG compound C19308

Properties
Formula: V2O5
Exact mass: 181.8625
Mol weight: 181.88

Cross-references
CAS: 1314-62-1
PubChem: 124489980
